MNXR134006: aldose 1-epimerase

Reaction: alpha-D-xylose = beta-D-xylose
Mass and charge balanced.
Compounds:
- alpha-D-xylose (MNXM146363; chebi:28518), C5H10O5, charge 0, SMILES O[C@@H]1[C@@H](O)[C@@H](O)OC[C@H]1O
- beta-D-xylose (MNXM5071; chebi:28161), C5H10O5, charge 0, SMILES O[C@@H]1[C@@H](O)[C@H](O)OC[C@H]1O
EC numbers: 5.1.3.3 (aldose 1-epimerase)

The same reaction in each source database:
- Rhea 63336: alpha-D-xylose = beta-D-xylose
- SABIO-RK 9795: alpha-D-Xylose = beta-D-Xylose
